BIX 01294
Mus musculus, Comparative Toxicogenomics Database, MeSH C518299

BIX 01294 results in increased expression of mRNA:
- Bmi1, Magea2 (PMID 17289593)

Interactions in context:
- BIX 01294 affects the reaction [Neomycin affects the cleavage of CASP3 protein] (PMID 23429292)

Effects on cell and tissue processes:
- BIX 01294 inhibits the reaction [Cisplatin results in increased apoptotic process], in Organ of Corti, Hair Cells, Auditory (PMID 23429292)
- BIX 01294 inhibits the reaction [Neomycin results in increased apoptotic process], in Organ of Corti, Hair Cells, Auditory (PMID 23429292)
- BIX 01294 results in decreased cell population proliferation, in Mouse Embryonic Stem Cells (PMID 17289593)
- BIX 01294 results in decreased cell population proliferation, in Embryo, Mammalian, Fibroblasts (PMID 17289593)
- BIX 01294 promotes the reaction [EHMT2 gene mutant form results in decreased histone H3-K9 dimethylation], in Mouse Embryonic Stem Cells (PMID 17289593)
- BIX 01294 results in decreased histone H3-K9 dimethylation, in Mouse Embryonic Stem Cells (PMID 17289593)
- BIX 01294 results in decreased histone H3-K9 dimethylation, in Embryo, Mammalian, Fibroblasts (PMID 17289593)
- BIX 01294 results in decreased histone H3-K9 dimethylation, in Organ of Corti, Hair Cells, Auditory (PMID 23429292)
- BIX 01294 results in increased release from viral latency, in Mouse Embryonic Stem Cells (PMID 21743462)
- BIX 01294 results in increased stem cell differentiation, in Mouse Embryonic Stem Cells (PMID 21743462)
